Relations of Homo sapiens TMCO4 in Comparative Toxicogenomics Database, through Pathway Commons
This database curates links between chemicals and genes. Its gene-to-gene pairs are inferred by rule, often only because both genes are linked to the same chemical, so the cited papers may not show a direct effect.

TMCO4 has its expression controlled by NOG [PMID 27188386].
TMCO4 is affected by 2-palmitoylglycerol [PMID 37199045]; CGP 52608 [PMID 28238834]; N(alpha)-methyl-L-tryptophan [PMID 31054353]; aflatoxin B1 [PMID 27153756]; benzo[a]pyrene [PMID 26238291, 27901495]; benzo[a]pyrene diol epoxide I [PMID 26238291]; cadmium atom [PMID 35301059]; dorsomorphin [PMID 27188386]; doxorubicin [PMID 29803840]; ozone [PMID 35430440]; testosterone [PMID 33359661]; urethane [PMID 28818685]; valproic acid [PMID 24383497, 26272509, 27188386].
TMCO4 is in a complex with RORA.